Pathway: N(7)-methylguanine-tRNA biosynthesis
Organism: Pseudomonas putida (strain W619)

Class: tRNA modification

Member: tRNA (guanine-N(7)-)-methyltransferase, gene trmB (PputW619_0362), UniProt B1J2G9, EC 2.1.1.33
  guanosine(46) in tRNA + S-adenosyl-L-methionine = N(7)-methylguanosine(46) in tRNA + S-adenosyl-L-homocysteine [RHEA:42708]
  Function: Catalyzes the formation of N(7)-methylguanine at position 46 (m7G46) in tRNA.
  Evidence for the pathway: by sequence model
